Polypeptide chain elongation in Shigella sonnei (strain Ss046)

Class: Protein biosynthesis

Member: Elongation factor P, gene efp (SSON_4331), UniProt Q3YUJ2
  Location: Cytoplasm
  Function: Involved in peptide bond synthesis. Alleviates ribosome stalling that occurs when 3 or more consecutive Pro residues or the sequence PPG is present in a protein, possibly by augmenting the peptidyl transferase activity of the ribosome. Modification of Lys-34 is required for alleviation.
  Evidence for the pathway: by sequence model
Member: Elongation factor protein EfpL, gene efpL (SSON_2227), UniProt Q3Z035
  Location: Cytoplasm
  Function: Involved in peptide bond synthesis. Alleviates ribosome stalling at di-proline-containing sequences; in rare cases stalled nascent peptides lacking di-Pro can also be rescued.
  Evidence for the pathway: by sequence model
